Pathway figure: Pharmacologic Inhibition of CXCL10 in Combination with Anti-malarial Therapy Eliminates Mortality Associated with Murine Model of Cerebral Malaria
Paper: Pharmacologic Inhibition of CXCL10 in Combination with Anti-malarial Therapy Eliminates Mortality Associated with Murine Model of Cerebral Malaria. Nana O. Wilson, et al. PLoS One. 2013;8(4):e60898. PMC3618178, F6
Automatic matches of the figure's words to Homo sapiens gene names (unchecked): STAT1, NFKB2, RELA, STAT2, STAT3, RELB, HMOX1, REL, NFKB1, CXCL10, STAT6, NFKBIA, STAT4, STAT5B, STAT5A

Caption: In response to various stimulus, transcription factors, STAT1, NFκB, and RELA, are activated resulting in the transcription of CXCL10 gene to mRNA –. Atorvastatin inhibit activation of RELA (NFκB3/p65) , , NFκB complex , and STAT1 . Atorvastatin increases expression of HO-1 which inhibit activation of NFκB complex , STAT1 as well as expression of CXCL10 . Atorvastatin stimulates production of nitric oxide (NO) , which inhibit active NFκB/p65 and NFκB complex –. ATV = atorvastatin; IRBC = infected red blood cells; HO-1 = heme oxygenase-1; NO = nitric oxide; RELA = v-rel reticuloendotheliosis viral oncogene homolog A (avian); NFκB = nuclear factor of kappa light polypeptide gene enhancer in B-cells; STAT1 = signal transducer and activator of transcription 1.
